chloroacetamide
Homo sapiens, Comparative Toxicogenomics Database, MeSH C013874

Interactions in context:
- CYP2B6 protein results in increased metabolism of and results in decreased susceptibility to chloroacetamide (PMID 15853388)
